preaustinoid A2 (cpd39077) in ModelSEED biochemistry

formula C26H34O7, charge 0; SMILES C=C1[C@@]2(C)C[C@H]3[C@]4(C)C=CC(=O)OC(C)(C)[C@H]4CC[C@]3(C)[C@]1(C(=O)OC)C(=O)[C@@](C)(O)C2=O; InChIKey SGTJQTPUMKGFFZ-RFMSQVAGSA-N

ChEBI 156343

Formed in:
- O2 + 2-Oxoglutarate + preaustinoid A1 => H2O + CO2 + Succinate + preaustinoid A2 (rxn55796)
Consumed in:
- O2 + 2-Oxoglutarate + preaustinoid A2 => H2O + CO2 + Succinate + preaustinoid A3 (rxn55801)